SynGO synapse annotation of Frrs1l
GO-CAM causal activity model. Organism: Rattus norvegicus.
Rationale: FRRS1l regulates the abundance of synaptic and extra-synaptic AMPARs by promoting the biogenesis of AMPARs through interactions with naive tetramers in the ER. shRNA-knockdown or overexpression of FRRS1l in hippocampal neurons decreased or increased, respectively, AMPAR-mediated currents (Figure 6-7). Similar changes in EPSC amplitude were observed in mossy fiber cells (MC), interneurons, and CA3 pyramidal cells from rat hippocampal slices transduced with sh-FRRS1l or FRRS1l cDNA (Figure 7). "Bi-allelic mutations in the human FRRS1L gene cause intellectual disability." Figure 3, autosomal-recessive form of intellectual disability. The stability of FRRS1l protein as well as its co-assembly with AMPARs was largely affected by expression of ID-associated FRRS1l mutants in heterologous cells (Figure 4d). Localization: Electron micrograph showing FRRS1L (immunogold) localizes to ER in soma of CA1 pyramidal neurons (Figure 5b). Only 3.9% of FRRS1L particles were found on or near the plasma membrane. These data together with confocal microscopy analysis (adult rat hippocampal slices, hilar region Fig 5a) show FRRS1L localizes primarily to the ER in soma or proximal dendrites in hippocampal neurons. FRRS1L does not appear to be localized to synapses. FRRS1L has a putative TM helix (uniprot D3ZE85 or B1AXV0, mouse and rat) so it is likely an integral component of ER. 18/01/2018 Pim - In figures 7 it is shown that the amount of AMPARs in the PSD is reduced. The term 'regulation of neurotransmitter receptor localization to postsynaptic specialization membrane (GO:0098696)' was not awarded because in figure 6 it is shown that "Decrease or increase of currents mediated by synaptic and extra-synaptic AMPARs upon knockdown and exogenous (over)expression of FRRS1l in distinct types of hippocampal neurons.". The effect on AMPAR levels in the PSD is downstream of the number of AMPARs in the membrane.. Experimental description: Electrophysiology. In vivo stereotactic injection. The distinct lentiviruses were injected into Wistar rats 6-7 days after birth (P6-P7)...Virus-containing solution (0.5-2 ml) was injected at a single site targeting the hippocampus...Following surgery, pups recovered rapidly by antagonist injection and were returned to their home cage. Recordings were performed 10-18 days following virus injection. Lentiviral vectors for shRNA and overexpression of FRRS1l. The lentivirus driving expression of sh-RNAs or FRRS1l protein were generated as detailed in ref. 15. Briefly, oligonucleotides targeting rat FRRS1l (50-TTGTGGATCTGCACTTGAG-30 , sh-FRRS1l; 50-GCCAGGCTGTAATGCAGAA-30 , sh-FRRS1l-b; 50-TTGTGGATCTGCACTTGAG-30 and 50-GCCAGGCTGTAATGCAGAA-30, sh-FRRS1l-c; 50-AGGTCAAGCTTTAGTGAAA-30 , sh-FRRS1l-d; 50-GGATTTAAACCCAGACAAA-30, sh-FRRS1l-e; 50-GCACAACAGTCGATCTATA-30 , sh-FRRS1l-f)..... For exogenous (over)expression, FRRS1l was subcloned into a double promoter lentivector (System Biosciences, #CD511B-1) with copGFP as expression marker. Molecular biology. The cDNAs used were all verified by sequencing and had the following GenBank (www.ncbi.nlm.nih.gov/genbank) accession numbers: M38060.1 (GluA1i, flip variant of GluA1), NM_017261.2 (GluA2i), NM_053351 (TARP-2), NM_001025132 (CNIH-2), AF357970.1 (CPT1c), NM_014334 (FRRS1l), and BC117752.1 (Sac1). 18/01/2018 Pim - Overexpressed FRRS1L (accession NM_014334) is of human species. - Rat species was selected based on shRNA data in rat neurons.

Annotated activities:
1. activity of Frrs1l [PMID 28675162]
   part of: regulation of postsynaptic membrane neurotransmitter receptor levels (occurs in hippocampal formation) [PMID 28675162]

Gene products: Frrs1l